3-chlorobenzoate degradation II (via protocatechuate)

Source: MetaCyc pathway diagram

Identifier: PWY-6216

Processes:
1. 3-chlorobenzoate + O2 + A(H2) => 5-chlorobenzoate-cis-3,4-diol + A
   catalysed by: 3-chlorobenzoate-3,4-dioxygenase (CbaA, CbaB)
2. 5-chlorobenzoate-cis-3,4-diol + NAD+ => H+ + 5-chloroprotocatechuate + NADH
   catalysed by: CbaC
3. 5-chloroprotocatechuate + O2 => 6-chloro-2-hydroxy-4-carboxymuconate-6-semialdehyde + H+
   catalysed by: PMD (protocatechuate 4,5-dioxygenase β subunit, protocatechuate 4,5-dioxygenase α subunit)
4. 6-chloro-2-hydroxy-4-carboxymuconate-6-semialdehyde => 2-pyrone-4,6-dicarboxylate + chloride + H+
5. O2 + A(H2) + 3-chlorobenzoate => A + 3-chlorobenzoate-cis-3,4-diol
   catalysed by: 3-chlorobenzoate-3,4-dioxygenase (CbaA, CbaB)
6. 3-chlorobenzoate-cis-3,4-diol => chloride + H+ + protocatechuate
